# FOXA1 (forkhead box A1)

Organism: Homo sapiens
Source: PhosphoSitePlus regulatory sites

Modified sites with a known effect (9):
- K237 acetylation: KVARSPDkPGKGSYW | domain Forkhead | function: molecular association, regulation | process: chromatin organization, altered | other binding: DNA (disrupted) | PMID 19897491
- K240 acetylation: RSPDKPGkGSYWTLH | domain Forkhead | function: molecular association, regulation | process: chromatin organization, altered | other binding: DNA (disrupted) | PMID 19897491
- K264 acetylation: GCYLRRQkRFKCEKQ | function: molecular association, regulation | process: chromatin organization, altered | other binding: DNA (disrupted) | PMID 19897491
- K267 acetylation: LRRQKRFkCEKQPGA | function: molecular association, regulation | process: chromatin organization, altered | other binding: DNA (disrupted) | PMID 19897491
- K270 acetylation: QKRFKCEkQPGAGGG | function: molecular association, regulation | process: chromatin organization, altered | other binding: DNA (disrupted) | PMID 19897491
- K270 methylation: QKRFKCEkQPGAGGG | function: protein degradation; molecular association, regulation | process: carcinogenesis, inhibited; cell growth, inhibited; chromatin organization, altered; cell motility, inhibited; transcription, inhibited | other binding: DNA (disrupted) | note: SETD7 represses FOXA1 chromatin binding; AR chromatin recruitment is impaired;  SETD7 transcriptionally represses  oncogenic programs | PMID 32868907; 37549269
- K295 methylation: KGGPESRkDPSGASN | function: protein stabilization; molecular association, regulation; methylation | process: cell cycle regulation; carcinogenesis, induced; cell growth, induced | protein binding: USP7 (induced) | note: methylation prevents it's ubiquitylation and increases protein stability, androgen-dependent prostate cancer (PACa) growth | PMID 33827814
- Y429 phosphorylation: QALQYSPyGSTLPAS | domain HNF_C | process: transcription, induced | PMID 27883218
- Y464 phosphorylation: PAYYQGVySRPVLNT | process: transcription, induced | PMID 27883218

Protein type: DNA-binding; Transcription factor
UniProt: P55317
